EC 2.3.3.9, malate synthase (SABIO-RK enzyme)
Other names: acetyl-CoA:glyoxylate C-acetyltransferase (thioester-hydrolysing, carboxymethyl-forming); L-malate glyoxylate-lyase (CoA-acetylating); glyoxylate transacetylase; glyoxylate transacetase; glyoxylic transacetase; malate condensing enzyme; malate synthetase; malic synthetase; malic-condensing enzyme
Class: Transferases > Acyltransferases > Acyl groups converted into alkyl on transfer

Reactions measured:
- Coenzyme A + L-Malate <-> H2O + Acetyl-CoA + Glyoxylate